MNXR179602: RXN66-315-(NAD)

Reaction: NADH + 4alpha-methylzymosterol + O2 = 4alpha-hydroxymethylzymosterol + NAD(+)
Not balanced or not checked.

The same reaction in each source database:
- ModelSEED rxn31040 (RXN66-315-(NAD); reac_1245): NADH + O2 + 4-methylzymosterol = NAD + 4alpha-hydroxymethyl-5alpha-cholesta-8,24-dien-3beta-ol
